Reactions with no subsystem in Escherichia coli O157:H7 str. EC4115
Subsystem of iECH74115_1262, a genome-scale metabolic model of Escherichia coli O157:H7 str. EC4115. It holds 11 reactions and 10 genes.

1. UDP-N-acetylglucosamine 4-epimerase, EC 5.1.3.7, 5.1.3.2
   UDP-N-acetyl-D-glucosamine -> UDP-N-acetyl-D-galactosamine  (cytosol)
   Genes: gne [ECH74115_2976]

2. 6 deoxy 5 ketofructose 1 phosphate synthase 2 (from fdp), EC 2.2.1.11
   D-Fructose 1,6-bisphosphate + Methylglyoxal -> 6-deoxy-5-ketofructose 1-phosphate + Glyceraldehyde 3-phosphate  (cytosol)
   Genes: ECH74115_4828

3. 2,3-dehydroadipyl-CoA hydratase, EC 4.2.1.17
   2,3-dehydroadipyl-CoA + H2O -> (3S)-3-Hydroxyadipyl-CoA  (cytosol)
   Genes: fadB [ECH74115_5285] or fadJ [ECH74115_3484]

4. Beta-fructofuranosidase, EC 3.2.1.26
   H2O + Sucrose 6-phosphate -> D-Fructose + D-Glucose 6-phosphate  (cytosol)
   Genes: ECH74115_3594

5. Glucosyltransferase III (LPS core synthesis)
   Glucosyl-galactosyl-glucosyl-inner core oligosaccharide lipid A + UDPglucose -> Glucosyl-glucosyl-galactosyl-glucosyl-inner core oligosaccharide lipid A + H+ + UDP  (cytosol)
   Genes: ECH74115_4997

6. URFGTT, EC 2.1.1.163, 2.1.1.201
   2-Octaprenyl-6-methoxy-1,4-benzoquinone + S-Adenosyl-L-methionine -> 2-Octaprenyl-3-methyl-6-methoxy-1,4-benzoquinone + S-Adenosyl-L-homocysteine + H+  (cytosol)
   Genes: ubiE [ECH74115_5274]

7. L-sorbosone dehydrogenase
   NADP+ + D-Sorbitol 6-phosphate -> H+ + NADPH + Sorbose 1-phosphate  (cytosol)
   Genes: ECH74115_5492

8. Raffinose hydrolyzing enzyme, EC 3.2.1.26
   H2O + Raffinose C18H32O16 -> D-Fructose + Melibiose  (cytosol)
   Genes: ECH74115_3594

9. (S)-Malate:(acceptor) oxidoreductase, EC 1.1.5.4
   FAD + L-Malate -> FADH2 + Oxaloacetate  (cytosol)
   Genes: mqo [ECH74115_3348]

10. S-adenosylmethione:2-demethylmenaquinone methyltransferase
   2-Demethylmenaquinone 8 + S-Adenosyl-L-methionine -> S-Adenosyl-L-homocysteine + H+ + Menaquinone 8  (cytosol)
   Genes: ubiE [ECH74115_5274]

11. Lysine 2,3-aminomutase, EC 5.4.3.2
   L-Lysine -> (3S)-3,6-Diaminohexanoate  (cytosol)
   Genes: ECH74115_5662